Organisms with evidence: Saccharomyces cerevisiae, Homo sapiens, Arabidopsis thaliana, Zea mays
Source: MetaCyc
The source copy stores no step order; order and directions below are inferred from shared metabolites.

Steps:
1. D-myo-inositol (1,4,5)-trisphosphate + ATP => H+ + D-myo-inositol (1,3,4,5)-tetrakisphosphate + ADP (EC 2.7.1.127)
   enzyme: inositol-1,4,5-trisphosphate 3-kinase [Saccharomyces cerevisiae], encoded by IPK2 (YDR173C)
   enzyme: 1-D-myo-inositol-1,4,5-trisphosphate 3-kinase [Homo sapiens], encoded by ITPKB (P27987); activated by Ca2+
   enzyme: inositol 1,4,5-trisphosphate 3-kinase [Homo sapiens], encoded by ITPKC (Q96DU7); activated by Ca2+
   enzyme: inositol 1,4,5-trisphosphate 3-kinase [Homo sapiens], encoded by IPMK (Q8NFU5); located in nuclear lumen
   enzyme: 1-D-myo-inositol-trisphosphate 3-kinase [Homo sapiens], encoded by ITPKA (P23677); activated by Ca2+
2. H+ + D-myo-inositol (1,3,4,5)-tetrakisphosphate + ADP <=> D-myo-inositol (1,3,4)-trisphosphate + ATP (EC 2.7.1.159)
   enzyme: Ins(1,3,4)P3 5-kinase, gene not recorded
   enzyme: inositol 1,3,4-triphosphate 5 kinase [Homo sapiens], encoded by ITPK1 (Q13572)
   enzyme: Ins(1,3,4)P3 5-kinase [Arabidopsis thaliana], encoded by ITPK1 (At5g16760)
   enzyme: myo-inositol polyphosphate kinase, gene not recorded
   enzyme: Ins(1,3,4)P3 5-kinase [Zea mays], encoded by Ipk
3. D-myo-inositol (1,3,4)-trisphosphate + ATP => H+ + D-myo-inositol (1,3,4,6)-tetrakisphosphate + ADP (EC 2.7.1.159)
   enzyme: inositol 1,3,4-triphosphate 6 kinase [Homo sapiens], encoded by ITPK1 (Q13572)
   enzyme: Ins(1,3,4)P3 6-kinase [Arabidopsis thaliana], encoded by ITPK1 (At5g16760)
4. D-myo-inositol (1,3,4,6)-tetrakisphosphate + ATP => H+ + D-myo-inositol 1,3,4,5,6-pentakisphosphate + ADP (EC 2.7.1.140)
   enzyme: inositol 1,3,4,6-tetrakisphosphate 5-kinase [Homo sapiens], encoded by IPMK (Q8NFU5); located in nuclear lumen
   enzyme: inositol-1,3,4,6-tetrakis phosphate 5-kinase, gene not recorded
   enzyme: myo-inositol-1,3,4,6-tetrakisphosphate 5-kinase [Arabidopsis thaliana], encoded by IPK2β (At5g61760)
   enzyme: myo-inositol-1,3,4,-tetrakisphosphate 5-kinase [Arabidopsis thaliana], encoded by IPK2α (At5g07370)
5. D-myo-inositol (1,4,5)-trisphosphate + ATP => H+ + D-myo-inositol (1,4,5,6)-tetrakisphosphate + ADP (EC 2.7.1.151)
   enzyme: myo-inositol-1,4,5-trisphosphate 6-kinase [Arabidopsis thaliana], encoded by IPK2β (At5g61760), IPK2α (At5g07370)
   enzyme: inositol-1,4,5-trisphosphate 6-kinase [Saccharomyces cerevisiae], encoded by IPK2 (YDR173C)
6. D-myo-inositol (1,4,5,6)-tetrakisphosphate + ATP => H+ + D-myo-inositol 1,3,4,5,6-pentakisphosphate + ADP (EC 2.7.1.151)
   enzyme: myo-inositol-1,4,5,6-tetrakrisphosphate 3-kinase [Arabidopsis thaliana], encoded by IPK2α (At5g07370)
   enzyme: myo-inositol (1,4,5,6)-tetrakisphosphate 3-phosphatase [Homo sapiens], encoded by IPMK (Q8NFU5); located in nuclear lumen
   enzyme: myo-inositol-1,4,5,6-tetratrisphosphate 3-kinase [Arabidopsis thaliana], encoded by IPK2β (At5g61760)
   enzyme: inositol-1,4,5,6-tetrakisphosphate 3-kinase [Saccharomyces cerevisiae], encoded by IPK2 (YDR173C)
7. D-myo-inositol (1,3,4,5)-tetrakisphosphate + ATP => H+ + D-myo-inositol 1,3,4,5,6-pentakisphosphate + ADP (EC 2.7.1.151)
   enzyme: inositol-1,3,4,5-tetrakisphosphate 6-kinase [Saccharomyces cerevisiae], encoded by IPK2 (YDR173C)
   enzyme: myo-inositol-1,3,4,5-tetrakisphosphate 6-kinase [Arabidopsis thaliana], encoded by IPK2β (At5g61760), IPK2α (At5g07370)
   follows step 1
8. ATP + D-myo-inositol 1,3,4,5,6-pentakisphosphate => ADP + phytate + H+ (EC 2.7.1.158)
   enzyme: inositol-1,3,4,5,6-pentakisphosphate 2-kinase [Homo sapiens], encoded by IPPK (Q9H8X2)
   enzyme: D-myo-inositol (1,3,4,5,6)-pentakisphosphate 2-kinase, gene not recorded (protein polyphosphate 2-kinase)
   enzyme: Ins(1,3,4,5,6)P5 2-kinase, gene not recorded; inhibited by Ca2+, potassium chloride
   enzyme: inositol (1,3,4,5,6)-pentakisphosphate 2-kinase [Saccharomyces cerevisiae], encoded by IPK1 (YDR315C)
   enzyme: inositol (1,3,4,5,6)-pentakisphosphate 2-kinase [Arabidopsis thaliana], encoded by IPK1
   follows step 6, 4

Genes (11): IPK2, ITPKB, ITPKC, IPMK, ITPKA, ITPK1, Ipk, IPK2β, IPK2α, IPPK, IPK1

Pathway name: superpathway of 1D-myo-inositol hexakisphosphate biosynthesis (plants)

Identifier: PWY-6555
Synonyms: phytate biosynthesis
Pathway class: Phytate Biosynthesis
Sub-pathways: 1D-myo-inositol hexakisphosphate biosynthesis V (from Ins(1,3,4)P3); 1D-myo-inositol hexakisphosphate biosynthesis I (from Ins(1,4,5)P3)
Linked pathways: D-myo-inositol (1,3,4)-trisphosphate -> D-myo-inositol (1,3,4)-trisphosphate biosynthesis; D-myo-inositol (1,4,5)-trisphosphate -> D-myo-inositol (1,4,5)-trisphosphate biosynthesis
Expected taxonomic range: Viridiplantae
Expected taxonomic range: Viridiplantae
Key reactions: Ins(1,3,4)P3 5-kinase
